CANX
Organism: Homo sapiens
Protein name: Calnexin

Ligands in cell-cell communication lists:
HLA-B (HLA class I histocompatibility antigen, B alpha chain): listed by CellTalkDB, LRdb, OmniPath ligrecextra, Ramilowski 2015, connectomeDB2020, iTALK; plasma membrane ligand; literature supported; PMID 7876141